Organism: Bacillus cereus

Sub-pathway: 4-methyl-2-oxopentanoate from L-leucine (dehydrogenase route)
Step 1 of 1: Leucine dehydrogenase, gene ldh, UniProt P0A393, EC 1.4.1.9
  L-leucine + NAD(+) + H2O = 4-methyl-2-oxopentanoate + NH4(+) + NADH + H(+) [RHEA:12220] PMID:9188201

Pathway: L-leucine degradation (amino-acid degradation) in Bacillus cereus.
